Isopentenyl diphosphate biosynthesis via DXP pathway in Nocardia farcinica (strain IFM 10152)

Class: Isoprenoid biosynthesis

Sub-pathway: isopentenyl diphosphate from 1-deoxy-D-xylulose 5-phosphate
Step 1 of 6: 1-deoxy-D-xylulose 5-phosphate reductoisomerase, gene dxr (NFA_41200), UniProt Q5YS72, EC 1.1.1.267
  1-deoxy-D-xylulose 5-phosphate + NADPH + H(+) => 2-C-methyl-D-erythritol 4-phosphate + NADP(+) [RHEA:13717]
  Cofactors: Mg(2+), Mn(2+)
  Function: Catalyzes the NADPH-dependent rearrangement and reduction of 1-deoxy-D-xylulose-5-phosphate (DXP) to 2-C-methyl-D-erythritol 4-phosphate (MEP).
  Evidence for the pathway: by sequence model
Step 2 of 6: 2-C-methyl-D-erythritol 4-phosphate cytidylyltransferase, gene ispD (NFA_4360), UniProt Q5Z2R3, EC 2.7.7.60
  2-C-methyl-D-erythritol 4-phosphate + CTP + H(+) = 4-CDP-2-C-methyl-D-erythritol + diphosphate [RHEA:13429]
  Function: Catalyzes the formation of 4-diphosphocytidyl-2-C-methyl-D-erythritol from CTP and 2-C-methyl-D-erythritol 4-phosphate (MEP).
  Evidence for the pathway: by sequence model
Step 3 of 6: 4-diphosphocytidyl-2-C-methyl-D-erythritol kinase, gene ispE (NFA_49010), UniProt Q5YPY8, EC 2.7.1.148
  4-CDP-2-C-methyl-D-erythritol + ATP = 4-CDP-2-C-methyl-D-erythritol 2-phosphate + ADP + H(+) [RHEA:18437]
  Evidence for the pathway: by sequence model
Step 4 of 6: 2-C-methyl-D-erythritol 2,4-cyclodiphosphate synthase, gene ispF (NFA_4370), UniProt Q5Z2R2, EC 4.6.1.12
  4-CDP-2-C-methyl-D-erythritol 2-phosphate = 2-C-methyl-D-erythritol 2,4-cyclic diphosphate + CMP [RHEA:23864]
  Cofactors: a divalent metal cation
  Evidence for the pathway: by sequence model
Step 5 of 6: 4-hydroxy-3-methylbut-2-en-1-yl diphosphate synthase (flavodoxin), gene ispG (NFA_41180), UniProt Q5YS74, EC 1.17.7.3
  (2E)-4-hydroxy-3-methylbut-2-enyl diphosphate + oxidized [flavodoxin] + H2O + 2 H(+) = 2-C-methyl-D-erythritol 2,4-cyclic diphosphate + reduced [flavodoxin] [RHEA:43604]
  Cofactors: [4Fe-4S] cluster
  Evidence for the pathway: by sequence model
Step 6 of 6: 4-hydroxy-3-methylbut-2-enyl diphosphate reductase, gene ispH (NFA_47950), UniProt Q5YQ94, EC 1.17.7.4
  isopentenyl diphosphate + 2 oxidized [2Fe-2S]-[ferredoxin] + H2O = (2E)-4-hydroxy-3-methylbut-2-enyl diphosphate + 2 reduced [2Fe-2S]-[ferredoxin] + 2 H(+) [RHEA:24488]
  dimethylallyl diphosphate + 2 oxidized [2Fe-2S]-[ferredoxin] + H2O = (2E)-4-hydroxy-3-methylbut-2-enyl diphosphate + 2 reduced [2Fe-2S]-[ferredoxin] + 2 H(+) [RHEA:24825]
  Cofactors: [4Fe-4S] cluster
  Function: Catalyzes the conversion of 1-hydroxy-2-methyl-2-(E)-butenyl 4-diphosphate (HMBPP) into a mixture of isopentenyl diphosphate (IPP) and dimethylallyl diphosphate (DMAPP). Acts in the terminal step of the DOXP/MEP pathway for isoprenoid precursor biosynthesis.
  Evidence for the pathway: by sequence model
